LPS lipid A biosynthesis in Burkholderia multivorans (strain ATCC 17616 / 249)

Class: Bacterial outer membrane biogenesis

Member: Bifunctional protein GlmU, gene glmU (Bmul_2976), UniProt A9AKB1, EC 2.7.7.23, 2.3.1.157
  alpha-D-glucosamine 1-phosphate + acetyl-CoA = N-acetyl-alpha-D-glucosamine 1-phosphate + CoA + H(+) [RHEA:13725]
  N-acetyl-alpha-D-glucosamine 1-phosphate + UTP + H(+) = UDP-N-acetyl-alpha-D-glucosamine + diphosphate [RHEA:13509]
  Cofactors: Mg(2+)
  Location: Cytoplasm
  Evidence for the pathway: by sequence model
Member: Lipid-A-disaccharide synthase, gene lpxB (Bmul_1270), UniProt A9AIM7, EC 2.4.1.182
  a lipid X + a UDP-2-N,3-O-bis[(3R)-3-hydroxyacyl]-alpha-D-glucosamine = a lipid A disaccharide + UDP + H(+) [RHEA:67828]
  Function: Condensation of UDP-2,3-diacylglucosamine and 2,3-diacylglucosamine-1-phosphate to form lipid A disaccharide, a precursor of lipid A, a phosphorylated glycolipid that anchors the lipopolysaccharide to the outer membrane of the cell.
  Evidence for the pathway: by sequence model
Member: UDP-3-O-acylglucosamine N-acyltransferase, gene lpxD (Bmul_1267), UniProt A9AIM4, EC 2.3.1.191
  a UDP-3-O-[(3R)-3-hydroxyacyl]-alpha-D-glucosamine + a (3R)-hydroxyacyl-[ACP] = a UDP-2-N,3-O-bis[(3R)-3-hydroxyacyl]-alpha-D-glucosamine + holo-[ACP] + H(+) [RHEA:53836]
  Function: Catalyzes the N-acylation of UDP-3-O-acylglucosamine using 3-hydroxyacyl-ACP as the acyl donor. Is involved in the biosynthesis of lipid A, a phosphorylated glycolipid that anchors the lipopolysaccharide to the outer membrane of the cell.
  Evidence for the pathway: by sequence model
